# ERO1A
Organism: Homo sapiens

Complexes listed under this subunit:
- HT_SC_Cluster170: ERO1B, ERO1A, ERGIC2, ERGIC3 [Compleat]